Ethinyl Estradiol
Cricetulus griseus, Comparative Toxicogenomics Database, MeSH D004997

Effects on cell and tissue processes:
- Ethinyl Estradiol results in increased negative regulation of metaphase/anaphase transition of cell cycle, in Ovary, Epithelial Cells, Cell Line (PMID 37247809)
